Relations of Homo sapiens NPBWR2 in Comparative Toxicogenomics Database, through Pathway Commons

NPBWR2 is affected by Resveratrol [PMID 23557933]; benzo[a]pyrene [PMID 27901495]; carmustine [PMID 15980968]; sodium arsenite [PMID 21457566]; valproic acid [PMID 29154799].